Reaction: NADP(+) + R-3-Hydroxyoctadecanoyl-acyl-carrierprotein- = 3-Oxostearoyl-[acp] + NADPH
Not balanced or not checked.
Compounds:
- NADP(+) (MNXM5; chebi:58349), C21H25N7O17P3, charge -3, SMILES NC(=O)C1=CC=C[N+]([C@@H]2O[C@H](COP(=O)([O-])OP(=O)([O-])OC[C@H]3O[C@@H](N4C=NC5=C4N=CN=C5N)[C@H](OP(=O)([O-])[O-])[C@@H]3O)[C@@H](O)[C@H]2O)=C1
- R-3-Hydroxyoctadecanoyl-acyl-carrierprotein- (MNXM735183; seedM:cpd15371)
- 3-Oxostearoyl-[acp] (MNXM725970; seedM:cpd14938)
- NADPH (MNXM738702; chebi:57783), C21H26N7O17P3, charge -4, SMILES NC(=O)C1=CN([C@@H]2O[C@H](COP(=O)([O-])OP(=O)([O-])OC[C@H]3O[C@@H](N4C=NC5=C4N=CN=C5N)[C@H](OP(=O)([O-])[O-])[C@@H]3O)[C@@H](O)[C@H]2O)C=CC1

The same reaction in each source database:
- ModelSEED: NADPH + 3-Oxostearoyl-[acp] = NADP + R-3-Hydroxyoctadecanoyl-acyl-carrierprotein-

Names: 3-oxoacyl-[acyl-carrier-protein] reductase (n-C18:0); R_3OAR180

Source identifiers: ModelSEED rxn34699
MetaNetX MNXR180684
